MNXR102623: Transport of L-Phenylalanine into the intestinal cells by ATB0 transporter

Reaction: 2 Na(+) (MNXM27) [side 1] + chloride (MNXM735978) [side 1] + L-phenylalanine (MNXM741664) [side 1] = 2 Na(+) (MNXM27) [side 2] + chloride (MNXM735978) [side 2] + L-phenylalanine (MNXM741664) [side 2]
Mass and charge balanced. Transport between compartments.
Compounds:
- Na(+) (MNXM27; chebi:29101), Na, charge 1, SMILES [Na+]
- chloride (MNXM735978; chebi:17996), Cl, charge -1, SMILES [Cl-]
- L-phenylalanine (MNXM741664; chebi:58095), C9H11NO2, charge 0, SMILES [NH3+][C@@H](CC1=CC=CC=C1)C(=O)[O-]

The same reaction in each source database:
- BiGG PHEATB0tc (Transport of L-Phenylalanine into the intestinal cells by ATB0 transporter): Chloride [cytosol] + 2 Sodium [cytosol] + L-Phenylalanine [cytosol] = Chloride [extracellular] + 2 Sodium [extracellular] + L-Phenylalanine [extracellular]
- Rhea 71331: L-phenylalanine(out) + chloride(out) + 2 Na(+)(out) = L-phenylalanine(in) + chloride(in) + 2 Na(+)(in)
- VMH PHEATB0tc: 2 Sodium [extracellular] + Chloride [extracellular] + L-phenylalanine [extracellular] => 2 Sodium [cytosol] + Chloride [cytosol] + L-phenylalanine [cytosol]
